FRS-mediated FGFR2 signaling

Organism: Homo sapiens
Source: Reactome R-HSA-5654700

Parent pathway: Downstream signaling of activated FGFR2

The FRS family of scaffolding adaptor proteins has two members, FRS2 (also known as FRS2 alpha) and FRS3 (also known as FRS2beta or SNT-2). Activation of FGFR tyrosine kinase allows FRS proteins to become phosphorylated on tyrosine residues and then bind to the adaptor GRB2 and the tyrosine phosphatase PPTN11/SHP2. Subsequently, PPTN11 activates the RAS-MAP kinase pathway and GRB2 activates the RAS-MAP kinase , PI-3-kinase and ubiquitinations/degradation pathways by binding to SOS, GAB1 and CBL, respectively, via the SH3 domains of GRB2. FRS2 acts as a central mediator in FGF signaling mainly because it induces sustained levels of activation of ERK with ubiquitous expression.
PMID: 10377388, 15863030, 18452557, 11447289, 16682955, 9182757

Steps in order:

Reaction 1: Activated FGFR2 binds FRS2
FRS2 (also known as FRS2alpha) is broadly expressed in adult and fetal tissues. Membrane-bound FRS2 interacts with FGFR as a first step in the phosphorylation of this docking protein. The juxtamembrane binding site for FRS2 does not contain tyrosine, so binding may be independent of receptor activation and/or constitutive. Activation of the FGFR receptor is required for FRS2 phosphorylation and subsequent recruitment of downstream effectors.
Inputs: FRS2 + Activated FGFR2
Outputs: Activated FGFR2:FRS2
Location: plasma membrane
Where:
  Activated FGFR2 = any of Activated FGFR2b homodimer bound to FGF, Activated FGFR2c homodimer bound to FGF
  Activated FGFR2b homodimer bound to FGF = any of Activated FGFR2b long homodimer, Activated FGFR2b short homodimer bound to FGF
  Activated FGFR2b long homodimer = complex of 2 p-8Y-FGFR2-3, 2 FGFR2b-binding FGFs, HS
  p-8Y-FGFR2-3: with O4'-phospho-L-tyrosine at 467, O4'-phospho-L-tyrosine at 587, O4'-phospho-L-tyrosine at 589, O4'-phospho-L-tyrosine at 657, O4'-phospho-L-tyrosine at 658, O4'-phospho-L-tyrosine at 734, O4'-phospho-L-tyrosine at 770, O4'-phospho-L-tyrosine at 780
  FGFR2b-binding FGFs = any of FGF1, FGF3, FGF7, FGF10, FGF22
  HS = heparan sulfate
  Activated FGFR2b short homodimer bound to FGF = complex of 2 FGFR2b-binding FGFs, 2 p-8Y-FGFR2-18, HS
  p-8Y-FGFR2-18: with O4'-phospho-L-tyrosine at 465, O4'-phospho-L-tyrosine at 585, O4'-phospho-L-tyrosine at 587, O4'-phospho-L-tyrosine at 655, O4'-phospho-L-tyrosine at 656, O4'-phospho-L-tyrosine at 732, O4'-phospho-L-tyrosine at 768, O4'-phospho-L-tyrosine at 777
  Activated FGFR2c homodimer bound to FGF = any of Activated FGFR2c long homodimer, Activated FGFR2c short homodimer bound to FGF
  Activated FGFR2c long homodimer = complex of 2 p-8Y-FGFR2c long, HS, 2 FGFR2c-binding FGFs
  p-8Y-FGFR2c long: with O4'-phospho-L-tyrosine at 466, O4'-phospho-L-tyrosine at 586, O4'-phospho-L-tyrosine at 588, O4'-phospho-L-tyrosine at 656, O4'-phospho-L-tyrosine at 657, O4'-phospho-L-tyrosine at 733, O4'-phospho-L-tyrosine at 769, O4'-phospho-L-tyrosine at 779
  FGFR2c-binding FGFs = any of FGF1, FGF2(143-288), FGF4, FGF5-1, FGF6, FGF8-1, FGF9, FGF16, FGF17-1, FGF18, FGF20, GalNAc-T178-FGF23(25-251)
  GalNAc-T178-FGF23(25-251): with O-(N-acetylamino)galactosyl-L-threonine at 178
  Activated FGFR2c short homodimer bound to FGF = complex of 2 p-8Y-FGFR2-5, HS, 2 FGFR2c-binding FGFs
  p-8Y-FGFR2-5: with O4'-phospho-L-tyrosine at 464, O4'-phospho-L-tyrosine at 584, O4'-phospho-L-tyrosine at 586, O4'-phospho-L-tyrosine at 654, O4'-phospho-L-tyrosine at 655, O4'-phospho-L-tyrosine at 731, O4'-phospho-L-tyrosine at 767, O4'-phospho-L-tyrosine at 777
  Activated FGFR2:FRS2 = complex of FRS2, Activated FGFR2
PMID: 18373495, 10629055, 9660748
Follows, from another pathway: Autocatalytic phosphorylation of FGFR2b (in FGFR2b ligand binding and activation); Autocatalytic phosphorylation of FGFR2c (in FGFR2c ligand binding and activation)
Next: step 2

Reaction 2: Activated FGFR2 phosphorylates FRS2
FRS2 (also known as FRS alpha is activated through tyrosine phosphorylation catalyzed by the protein kinase domain of the activated FGFR. FRS2 contains four binding sites for the adaptor protein GRB2 at residues Y196, Y306, Y349 and Y392, and two binding sites for the protein tyrosine phosphatase PPTN11/SHP2 at residues Y436 and Y471. Different FGFR isoforms may generate different phosphorylation patterns on FRS2 leading to alternate downstream signaling.
Inputs: Activated FGFR2:FRS2 [plasma membrane] + 6 ATP [cytosol]
Outputs: Activated FGFR2:p-FRS2 [plasma membrane] + 6 ADP [cytosol]
Catalyst: Activated FGFR2:FRS2 [plasma membrane], protein tyrosine kinase activity (EC 2.7.10.2)
Negative regulators: Activated FGFR2:p-8T-FRS2 [plasma membrane]
Where:
  Activated FGFR2:p-FRS2 = complex of p-6Y-FRS2(1-508), Activated FGFR2
  p-6Y-FRS2(1-508): with O4'-phospho-L-tyrosine at 436, O4'-phospho-L-tyrosine at 196, O4'-phospho-L-tyrosine at 306, O4'-phospho-L-tyrosine at 349, O4'-phospho-L-tyrosine at 392, O4'-phospho-L-tyrosine at 471
  Activated FGFR2:p-8T-FRS2 = complex of p-8T-FRS2, Activated FGFR2
  p-8T-FRS2: with O-phospho-L-threonine at 132, O-phospho-L-threonine at 135, O-phospho-L-threonine at 138, O-phospho-L-threonine at 376, O-phospho-L-threonine at 452, O-phospho-L-threonine at 455, O-phospho-L-threonine at 458, O-phospho-L-threonine at 463
PMID: 12026167, 9632781, 8780727, 9182757
Next: step 5, step 8
Leads on, in another pathway, to: Activated FGFR2:p-FRS2 binds GRB2:GAB1:PIK3R1 (in PI-3K cascade:FGFR2); Activated FGFR2:p-FRS2:p-PPTN11 binds GRB2:GAB1:PI3KR1 (in PI-3K cascade:FGFR2)

Reaction 3: Activated FGFR2 binds FRS3
FRS3 (also known as FRS2beta) is predominantly expressed in the developing and adult neuroepithelium. As is the case for FRS2 (also known as FRS2alpha), binding of FRS3 to FGFR may be constitutive and/or independent of receptor activation. Elements of the downstream signaling mediated by the two FRS family members appear to be at least partially conserved, as FRS3 is phosphorylated upon FGF stimulation, binds PPTN11/SHP2 and GRB2 and results in ERK activation. Moreover, expression of FRS3 in FRS2-/- MEFs restores ERK activation.
Inputs: FRS3 + Activated FGFR2
Outputs: Activated FGFR2:FRS3
Location: plasma membrane
Where:
  Activated FGFR2:FRS3 = complex of FRS3, Activated FGFR2
PMID: 19187780, 15094036, 10629055, 9660748
Follows, from another pathway: Autocatalytic phosphorylation of FGFR2b (in FGFR2b ligand binding and activation); Autocatalytic phosphorylation of FGFR2c (in FGFR2c ligand binding and activation)
Next: step 4

Reaction 4: Activated FGFR2 phosphorylates FRS3
FRS3 (also known as FRS2 beta) is activated through tyrosine phosphorylation catalyzed by the protein kinase domain of the activated FGFR. By sequence comparison, FRS3 has the 2 PPTN11/SHP2-binding sites and has three of the four GRB2-binding sites.
Inputs: Activated FGFR2:FRS3 [plasma membrane] + 5 ATP [cytosol]
Outputs: 5 ADP [cytosol] + Activated FGFR2:p-FRS3 [plasma membrane]
Catalyst: Activated FGFR2:FRS3 [plasma membrane], protein tyrosine kinase activity (EC 2.7.10.2)
Where:
  Activated FGFR2:p-FRS3 = complex of p-5Y-FRS3, Activated FGFR2
  p-5Y-FRS3: with O4'-phospho-L-tyrosine at 192, O4'-phospho-L-tyrosine at 287, O4'-phospho-L-tyrosine at 322, O4'-phospho-L-tyrosine at 417, O4'-phospho-L-tyrosine at 455
PMID: 12419216, 9182757
Next: step 5, step 8

Reaction 5: Activated FGFR2:p-FRS bind to PPTN11
p-FRS2 has two PPTN11/SHP2-binding sites at pY436 and pY471.
Inputs: Activated FGFR2:p-FRS [plasma membrane] + PTPN11 [cytosol]
Outputs: Activated FGFR2:p-FRS:PTPN11 [plasma membrane]
Where:
  Activated FGFR2:p-FRS = any of Activated FGFR2:p-FRS2, Activated FGFR2:p-FRS3
  Activated FGFR2:p-FRS:PTPN11 = complex of Activated FGFR2:p-FRS, PTPN11
PMID: 14534538, 9632781
Next: step 6

Reaction 6: Activated FGFR2 phosphorylates PPTN11
Tyrosine phosphorylation of PPTN11/SHP2 by FGFR kinase is required for activation of the phosphatase activity of PPTN11 and for downstream signaling. Tyrosine phosphorylated PPTN11 plays a major role in the activation of RAS-MAP kinase pathway, although the precise role is not yet clear.
Inputs: Activated FGFR2:p-FRS:PTPN11 [plasma membrane] + 2 ATP [cytosol]
Outputs: 2 ADP [cytosol] + Activated FGFR2:p-FRS:p-PTPN11 [plasma membrane]
Catalyst: Activated FGFR2:p-FRS:PTPN11 [plasma membrane], protein tyrosine kinase activity (EC 2.7.10.2)
Where:
  Activated FGFR2:p-FRS:p-PTPN11 = complex of Activated FGFR2:p-FRS, p-Y542,Y580-PTPN11
  p-Y542,Y580-PTPN11: with O4'-phospho-L-tyrosine at 542, O4'-phospho-L-tyrosine at 580
PMID: 9299490, 18373495, 14534538
Next: step 7
Leads on, in another pathway, to: p-CBL:GRB2 binds p-FRS2:activated FGFR2 (in Negative regulation of FGFR2 signaling)

Reaction 7: Activated FGFR2:p-FRS:p-PTPN11 activates RAS nucleotide exchange
RAS nucleotide is stimulated downstream of activated FGFR2 in a p-PTPN11-dependent manner. The phosphatase activity of PTPN11 is required for activation of the RAS-MAP kinase pathway, although the mechanism for RAS pathway activation is not yet clear (Hadari et al, 1998; reviewed in Mohi et al, 2007; Gotoh et al, 2008).
Inputs: p21 RAS:GDP [plasma membrane] + GTP [cytosol]
Outputs: GDP [cytosol] + p21 RAS:GTP [plasma membrane]
Activators (+): Activated FGFR2:p-FRS:p-PTPN11 [plasma membrane]
Where:
  p21 RAS:GDP = complex of GDP, mature p21 RAS
  mature p21 RAS = any of S-Farn-Me-PalmS KRAS4A, S-Farn-Me PalmS NRAS, S-Farn-Me-2xPalmS HRAS, S-Farn-Me KRAS4B
  S-Farn-Me-PalmS KRAS4A: with S-farnesyl-L-cysteine methyl ester at 186, S-palmitoyl-L-cysteine at 180
  S-Farn-Me PalmS NRAS: with S-farnesyl-L-cysteine methyl ester at 186, S-palmitoyl-L-cysteine at 181
  S-Farn-Me-2xPalmS HRAS: with S-farnesyl-L-cysteine methyl ester at 186, S-palmitoyl-L-cysteine at 181, S-palmitoyl-L-cysteine at 184
  S-Farn-Me KRAS4B: with S-farnesyl-L-cysteine methyl ester at 185
  p21 RAS:GTP = complex of GTP, mature p21 RAS
PMID: 18452557, 17227708, 9632781

Reaction 8: Activated FGFR2:pFRS binds GRB2:SOS1
Tyrosine phosphorylated FRS2 recruits GRB2:SOS1 complex by means of the SH3 domain of GRB2, leading to RAS-MAP kinase activation. The FRS2:GRB2-mediated pathway plays a minor role in the activation of RAS-MAP kinase pathway compared to that mediated by FRS2:PPTN11.
Inputs: GRB2-1:SOS1 [cytosol] + Activated FGFR2:p-FRS [plasma membrane]
Outputs: Activated FGFR2:p-FRS:GRB2:SOS1 [plasma membrane]
Where:
  GRB2-1:SOS1 = complex of GRB2-1, SOS1
  Activated FGFR2:p-FRS:GRB2:SOS1 = complex of GRB2-1:SOS1, Activated FGFR2:p-FRS
PMID: 11353842, 11447289, 7559490, 8780727, 9182757
Next: step 9
Leads on, in another pathway, to: RAS GEFs promote RAS nucleotide exchange (in RAF/MAP kinase cascade)

Reaction 9: Activated FGFR2:p-FRS2:GRB2:SOS1 activates RAS nucleotide exchange
SOS, recruited by GRB2:p-FRS2 to activated FGFR, activates RAS nucleotide exchange from the inactive GDP-bound to the active GTP-bound state.
Inputs: p21 RAS:GDP [plasma membrane] + GTP [cytosol]
Outputs: GDP [cytosol] + p21 RAS:GTP [plasma membrane]
Catalyst: Activated FGFR2:p-FRS:GRB2:SOS1 [plasma membrane], guanyl-nucleotide exchange factor activity
PMID: 8493579

Genes (25): FGF1, FGF10, FGF16, FGF17, FGF18, FGF2, FGF20, FGF22, FGF23, FGF3, FGF4, FGF5, FGF6, FGF7, FGF8, FGF9, FGFR2, FRS2, FRS3, GRB2, HRAS, KRAS, NRAS, PTPN11, SOS1